# N-ethylmaleimide reductase
KEGG ortholog K10680
Symbol: nemA
EC: 1.-.-.-

[Reactions catalysed]
- Trinitrotoluene + 2 NADPH + 2 H+ <=> 4-Hydroxylamino-2,6-dinitrotoluene + 2 NADP+ + H2O (R08014)
- Trinitrotoluene + 2 NADH + 2 H+ <=> 4-Hydroxylamino-2,6-dinitrotoluene + 2 NAD+ + H2O (R08017)
- Trinitrotoluene + 2 NADH + 2 H+ <=> 2-Hydroxylamino-4,6-dinitrotoluene + 2 NAD+ + H2O (R08042)

[Pathways]
- Nitrotoluene degradation (map00633)
- Microbial metabolism in diverse environments (map01120)

[Genes in model organisms]
- Escherichia coli K-12 MG1655: nemA
- Pseudomonas aeruginosa PAO1: PA1334, morB

[Cross-references]
- COG: COG1902

[References]
- Miura K et al. Molecular cloning of the nemA gene encoding N-ethylmaleimide reductase from Escherichia coli. Biol Pharm Bull 20:110-2 (1997) PMID:9013822
